Subunit: PDE4B
Organism: Homo sapiens

Complexes listed under this subunit:
PDE4B x2 [PDB; PDB:1ro9, PDB:1xlz, PDB:3ly2, PDB:1xn0, PDB:3g45, PDB:1ro6, PDB:3kkt, PDB:1y2j]